Pathway figure: Nigella sativa: A Dietary Supplement as an Immune-Modulator on the Basis of Bioactive Components
Paper: Nigella sativa: A Dietary Supplement as an Immune-Modulator on the Basis of Bioactive Components. Yun Niu, et al. Front Nutr. 2021;8:722813. PMC8415885, F5
Possible Homo sapiens genes, matched automatically to the figure's text: NFKBIA, RELA, SYT1, GORASP1, WNK1, CD40, ARHGEF7, ASCC1, H3P40, CHUK, IKBKB, IKBKG, IKBKE, TBK1, PTGS2, NOS2, ISYNA1, TNF, IL6

Caption: Schematic of the potential mechanisms of the effects of compounds 5 and 8 on the NF-κB signaling pathway in RAW264.7 macrophages. Compounds 5 and 8 exert anti-inflammatory and immune bidirectional regulation by promoting reactive oxygen species (ROS) generation and affecting the nuclear factor-κB (NF-κB) signaling pathway as discussed in the text. The arrows indicate the direction of the signaling pathway.
